A drug

[Properties]
* Formula: C1662H2650N422O512S18
* Exact mass: 37288.9271
* Mol weight: 37312.55
* Type: Peptide
* Sequence: MEGICRNRVT NNVKDVTKLV ANLPKDYMIT LKYVPGMDVL PSHCWISEMV VQLSDSLTDL LDKFSNISEG LSNYSIIDKL VNIVDDLVEC VKENSSKDLK KSFKSPEPRL FTPEEFFRIF NRSIDAFKDF VVASETSDCV VSSTLSPEKD SRVSVTKPFM LPPVAA (Disulfide bridge: 5-90, 44-139)

[Efficacy]
* Hematopoietic adjuvant (stem cell factor)

[Targets]
* KIT (CD117)

[Pathways of the targets]
* PI3K-Akt signaling pathway (hsa04151)
* Hematopoietic cell lineage (hsa04640)

[Class]
* Immunological agent
* DG01753  Colony stimulating factor

The drug described above: Ancestim (USAN/INN)
KEGG drug D02937
Also called: Ancestim (genetical recombination) (JAN); Stemgen (TN)

[Classification]
* Anatomical Therapeutic Chemical (ATC) classification > L ANTINEOPLASTIC AND IMMUNOMODULATING AGENTS > L03 IMMUNOSTIMULANTS > L03A IMMUNOSTIMULANTS > L03AA Colony stimulating factors > L03AA12 Ancestim
* Drug groups > Immunological agent > DG01753  Colony stimulating factor
* Target-based classification of drugs > Protein kinases > Receptor tyrosine kinases (RTK) > PDGFR family > KIT (CD117)

[Comment]
* Recombinant methionyl human SCF
* Treatment of anemia
* ATC code: L03AA12

[Cross-references]
* CAS: 163545-26-4
* PubChem: 17397094
